Reaction: 2 NADH (MNXM10) + 9H-fluoren-9-one (MNXM1717) = 9H-fluoren-9-ol (MNXM1904) + 2 NAD(+) (MNXM8)
Not balanced or not checked.
Compounds:
- NADH (MNXM10; chebi:57945), C21H27N7O14P2, charge -2, SMILES NC(=O)C1=CN([C@@H]2O[C@H](COP(=O)([O-])OP(=O)([O-])OC[C@H]3O[C@@H](N4C=NC5=C4N=CN=C5N)[C@H](O)[C@@H]3O)[C@@H](O)[C@H]2O)C=CC1
- 9H-fluoren-9-one (MNXM1717; chebi:17922), C13H8O, charge 0, SMILES O=C1C2=CC=CC=C2C2=C1C=CC=C2
- 9H-fluoren-9-ol (MNXM1904; chebi:16904), C13H10O, charge 0, SMILES OC1C2=CC=CC=C2C2=C1C=CC=C2
- NAD(+) (MNXM8; chebi:57540), C21H26N7O14P2, charge -1, SMILES NC(=O)C1=CC=C[N+]([C@@H]2O[C@H](COP(=O)([O-])OP(=O)([O-])OC[C@H]3O[C@@H](N4C=NC5=C4N=CN=C5N)[C@H](O)[C@@H]3O)[C@@H](O)[C@H]2O)=C1

The same reaction in each source database:
- ModelSEED: 2 NAD + 9-Fluorenol = 2 NADH + 9-Fluorenone

Names: fluoren-9-ol dehydrogenase; 9-FLUORENOL-DEHYDROGENASE-RXN.c.metaexp.NAD_NADH; fluoren-9-ol:NAD(P)+ oxidoreductase
EC numbers: 1.1.1.256 (fluoren-9-ol dehydrogenase)
Source identifiers: ModelSEED rxn35682
MetaNetX MNXR181033
